The Yeast Killer Toxin K1 (YKT-K1) Family (TC 1.C.6)
====================================================

Transporter Classification Database family. Class 1: Channels/Pores; subclass 1.C: Pore-Forming Toxins (Proteins and Peptides). 8 transport systems.

1.C.6.1.1  M1-1 protoxin precursor killer toxin K1 of 316 aas and 1 TMS (Vondrejs et al. 1996; Becker and Schmitt 2017).
Example: YKT-K1 of Saccharomyces cerevisiae [Yeast]
Substrates: ion
Protein: P01546 - M1-1 protoxin - Saccharomyces cerevisiae killer virus M1 (ScV-M1) (Saccharomyces cerevisiae virus M1) - 3 TMS - Secreted / Multi-pass membrane protein
PMIDs: 6697395, 6368221, 9234671, 1696721, 18291112

1.C.6.1.2  Pre-killer Toxin of 329 aas and 1 N-terminal TMS, PMKT (PMKS-004207) (Santos et al. 2007; Belda et al. 2017). The mature toxin is a dimer of the α-subunit (63 aas) and the β-subunit (77 aas).
Example: PMKS-004207 of Pichia membranifaciens [.]
Substrates: sodium(1+), potassium(1+), hydron, glycerol
Protein: GAV30688.1 - hypothetical protein PMKS-004207 - Pichia membranifaciens - 1 TMS

1.C.6.1.3  Uncharacterized homologue of killer toxin of 310 aas and 1 N-terminal TMS.
Example: UP of Kazachstania africana (Yeast) (Kluyveromyces africanus)
Protein: H2AM49 - Uncharacterized protein - Kazachstania africana (strain ATCC 22294 / BCRC 22015 / CBS 2517 / CECT 1963 / NBRC 1671 / NRRL Y-8276) (Yeast) - 1 TMS

1.C.6.1.4  Uncharacterized killer toxin homologue of 307 aas and 1 N-rweminl TMS.
Example: UP of Naumovozyma dairenensis (Saccharomyces dairenensis)
Protein: G0WDC5 - Uncharacterized protein - Naumovozyma dairenensis (strain ATCC 10597 / BCRC 20456 / CBS 421 / NBRC 0211 / NRRL Y-12639) - 1 TMS

1.C.6.1.5  Uncharacterized killer toxin homologue of 303 aas and 1 N-terminal TMS.
Example: UP of Naumovozyma castellii (Yeast) (Saccharomyces castellii)
Protein: G0VHC1 - Uncharacterized protein - Naumovozyma castellii (strain ATCC 76901 / CBS 4309 / NBRC 1992 / NRRL Y-12630) (Yeast) - 1 TMS

1.C.6.1.6  Uncharacterized protein of 156 aas and 1 N-terminal TMS.
Example: UP of Vanderwaltozyma polyspora
Protein: XP_001644016.1 - hypothetical protein Kpol_1026p4 - Vanderwaltozyma polyspora DSM 70294 - 1 TMS

1.C.6.2.1  Uncharacterized small killer toxin homologue of 173 aas and 3 or 4 TMSs in a 1 + 2 or 3 TMS arrangement.
Example: UP of Torulaspora delbrueckii (Yeast) (Candida colliculosa)
Protein: G8ZSK2 - Uncharacterized protein - Torulaspora delbrueckii (strain ATCC 10662 / CBS 1146 / NBRC 0425 / NCYC 2629 / NRRL Y-866) (Yeast) - 3 TMS

1.C.6.2.2  Uncharacterized killer toxin homologue of 189 aas and 4 TMSs in a 1 + 3 TMS arrangement.
Example: UP of Debaryomyces fabryi
Protein: XP_015464654.1 - hypothetical protein AC631_05684 - Debaryomyces fabryi - 5 TMS